bis(2-chloroethoxy)methane
Rattus norvegicus, Comparative Toxicogenomics Database, MeSH C495703

Bis(2-chloroethoxy)methane results in decreased expression of mRNA:
- Abcb1a, Atp5me, Atp5pf, B2m, Bsn, Psma2, S1pr2, Slc4a3 (PMID 16844662)

Bis(2-chloroethoxy)methane affects the expression of mRNA:
- Adra2a, Kcnj12, Nectin3, S100g, Tcf4, Ucp1, Vegfa (PMID 16844662)

Bis(2-chloroethoxy)methane results in increased expression of mRNA:
- Egr1 (PMID 16844662)

Bis(2-chloroethoxy)methane results in decreased expression of protein:
- Tnnt2 (PMID 15204972)
